Possible Homo sapiens genes, matched automatically to the figure's text: MAML1, MYC, CDKN1A, CCND3, ERBB2, NRARP

Caption: The canonical Notch signaling pathway and potential RNAi targets. ADAM, Disintegrin and metalloproteinase domain–containing protein; TACE, Tumor necrosis factor–α converting enzyme; NICD, Notch intracellular domain; CSL, CBF1/Su(H)/Lag–1; HAT, Histone acetyltransferase; SKIP, Ski–interacting protein; MAML1, Mastermind–like 1.
Paper: Nanoparticle-Based RNAi Therapeutics Targeting Cancer Stem Cells: Update and Prospective. Yongquan Tang, et al. Pharmaceutics. 2021 Dec;13(12):2116. PMC8708448, F2
Pathway figure: Nanoparticle-Based RNAi Therapeutics Targeting Cancer Stem Cells: Update and Prospective
